EC 2.5.1.58: protein farnesyltransferase (BRENDA) (part 9 of 11)
Reaction: farnesyl diphosphate + protein-cysteine = S-farnesyl protein + diphosphate

Long, C.; Marcourt, L.; Raux, R.; David, B.; Gau, C.; Menendez, C.; Gao, M.; Laroche, M.F.; Schambel, P.; Delaude, C.; Ausseil, F.; Lavaud, C.; Massiot, G. Meroterpenes from Dichrostachys cinerea inhibit protein farnesyl transferase activity (2009), J. Nat. Prod., 72, 1804-1815.
Organisms: Rattus norvegicus
Substrates and products: (2E,6E)-farnesyl diphosphate + dansyl-CGVLS -> dansyl-G-(S-(2E,6E)-farnesyl)CVLS (assay at pH 7.5, 37°C)
Inhibitors (-): (1R,4aR,5R,7S)-5-[[(1R,4aR,8aS)-8a-(5,7-dihydroxy-4-oxo-4H-chromen-2-yl)-6-methoxy-5,8-dioxo-1,4,4a,5,8,8a-hexahydronaphthalen-1-yl]methyl]-7-hydroxy-1,4a-dimethyl-6-methylidenedecahydronaphthalene-1-carbaldehyde; (1R,4aR,5R,7S)-5-[[(1R,4aR,8aS)-8a-(5,7-dihydroxy-4-oxo-4H-chromen-2-yl)-6-methoxy-5,8-dioxo-1,4,4a,5,8,8a-hexahydronaphthalen-1-yl]methyl]-7-hydroxy-1,4a-dimethyl-6-methylidenedecahydronaphthalene-1-carboxylic acid; (4aS,5R,8aR)-4a-(5,7-dihydroxy-4-oxo-4H-chromen-2-yl)-2-methoxy-5-[[(1S,3S,7S,8aS)-1,3,7-trihydroxy-5,5,8a-trimethyl-2-methylidenedecahydronaphthalen-1-yl]methyl]-4a,5,8,8a-tetrahydronaphthalene-1,4-dione; (4aS,5R,8aR)-4a-(5,7-dihydroxy-4-oxo-4H-chromen-2-yl)-2-methoxy-6-methyl-5-[[(1R,8aS)-5,5,8a-trimethyl-2-methylidene-3-oxodecahydronaphthalen-1-yl]methyl]-4a,5,8,8a-tetrahydronaphthalene-1,4-dione; (4aS,5R,8aR)-4a-(5,7-dihydroxy-4-oxo-4H-chromen-2-yl)-5-[[(1R,3S,5R,8aS)-3-hydroxy-5-(hydroxymethyl)-5,8a-dimethyl-2-methylidenedecahydronaphthalen-1-yl]methyl]-2-methoxy-4a,5,8,8a-tetrahydronaphthalene-1,4-dione; (4aS,5R,8aR)-4a-(5,7-dihydroxy-4-oxo-4H-chromen-2-yl)-5-[[(1R,3S,7S,8aS)-3,7-dihydroxy-5,5,8a-trimethyl-2-methylidenedecahydronaphthalen-1-yl]methyl]-2-methoxy-4a,5,8,8a-tetrahydronaphthalene-1,4-dione; (4aS,5R,8aR)-4a-(5,7-dihydroxy-4-oxo-4H-chromen-2-yl)-5-[[(1R,3S,8aS)-3-hydroxy-5,5,8a-trimethyl-2-methylidenedecahydronaphthalen-1-yl]methyl]-2-methoxy-4a,5,8,8a-tetrahydronaphthalene-1,4-dione; (4aS,5R,8aR)-4a-(5-hydroxy-7-methoxy-4-oxo-4H-chromen-2-yl)-2-methoxy-6-methyl-5-[[(1R,8aS)-5,5,8a-trimethyl-2-methylidene-3-oxodecahydronaphthalen-1-yl]methyl]-4a,5,8,8a-tetrahydronaphthalene-1,4-dione; (4aS,5S,8aR)-4a-(5,7-dihydroxy-4-oxo-4H-chromen-2-yl)-5-[[(1R,2R,7S,8aS)-2,7-dihydroxy-2,5,5,8a-tetramethyldecahydronaphthalen-1-yl]methyl]-6-hydroxy-2-methoxy-4a,5,8,8a-tetrahydronaphthalene-1,4-dione; 1,4,8,10-tetrahydroxy-6-[(1E)-3-[(3S,8aS)-3-hydroxy-5,5,8a-trimethyl-2-methylidenedecahydronaphthalen-1-yl]-1-methylprop-1-en-1-yl]-5,6-dihydro-7H-benzo[c]xanthen-7-one; 5,7-dihydroxy-2-[(5R)-1-hydroxy-5-[[(3S,8aS)-3-hydroxy-5,5,8a-trimethyl-2-methylidenedecahydronaphthalen-1-yl]methyl]-2-methoxy-6-methyl-4-oxo-1,5,8,8a-tetrahydronaphthalen-4a(4H)-yl]-4H-chromen-4-one; 5,7-dihydroxy-2-[(5R)-1-hydroxy-5-[[(3S,8aS)-3-hydroxy-5,5,8a-trimethyl-2-methylidenedecahydronaphthalen-1-yl]methyl]-6-methyl-2-oxo-1,5,8,8a-tetrahydronaphthalen-4a(2H)-yl]-4H-chromen-4-one; SCH-66336
IC50: 0.0001 mM for SCH-66336 (30°C, pH 7.5); 0.0018 mM for (1R,4aR,5R,7S)-5-[[(1R,4aR,8aS)-8a-(5,7-dihydroxy-4-oxo-4H-chromen-2-yl)-6-methoxy-5,8-dioxo-1,4,4a,5,8,8a-hexahydronaphthalen-1-yl]methyl]-7-hydroxy-1,4a-dimethyl-6-methylidenedecahydronaphthalene-1-carbaldehyde (30°C, pH 7.5); 0.003 mM for (4aS,5R,8aR)-4a-(5-hydroxy-7-methoxy-4-oxo-4H-chromen-2-yl)-2-methoxy-6-methyl-5-[[(1R,8aS)-5,5,8a-trimethyl-2-methylidene-3-oxodecahydronaphthalen-1-yl]methyl]-4a,5,8,8a-tetrahydronaphthalene-1,4-dione (30°C, pH 7.5); 0.0032 mM for (4aS,5R,8aR)-4a-(5,7-dihydroxy-4-oxo-4H-chromen-2-yl)-2-methoxy-6-methyl-5-[[(1R,8aS)-5,5,8a-trimethyl-2-methylidene-3-oxodecahydronaphthalen-1-yl]methyl]-4a,5,8,8a-tetrahydronaphthalene-1,4-dione (30°C, pH 7.5); 0.0057 mM for (4aS,5R,8aR)-4a-(5,7-dihydroxy-4-oxo-4H-chromen-2-yl)-5-[[(1R,3S,8aS)-3-hydroxy-5,5,8a-trimethyl-2-methylidenedecahydronaphthalen-1-yl]methyl]-2-methoxy-4a,5,8,8a-tetrahydronaphthalene-1,4-dione (30°C, pH 7.5); 0.007 mM for 5,7-dihydroxy-2-[(5R)-1-hydroxy-5-[[(3S,8aS)-3-hydroxy-5,5,8a-trimethyl-2-methylidenedecahydronaphthalen-1-yl]methyl]-6-methyl-2-oxo-1,5,8,8a-tetrahydronaphthalen-4a(2H)-yl]-4H-chromen-4-one (30°C, pH 7.5); 0.01 mM for (4aS,5R,8aR)-4a-(5,7-dihydroxy-4-oxo-4H-chromen-2-yl)-5-[[(1R,3S,5R,8aS)-3-hydroxy-5-(hydroxymethyl)-5,8a-dimethyl-2-methylidenedecahydronaphthalen-1-yl]methyl]-2-methoxy-4a,5,8,8a-tetrahydronaphthalene-1,4-dione (30°C, pH 7.5); 0.017 mM for (4aS,5S,8aR)-4a-(5,7-dihydroxy-4-oxo-4H-chromen-2-yl)-5-[[(1R,2R,7S,8aS)-2,7-dihydroxy-2,5,5,8a-tetramethyldecahydronaphthalen-1-yl]methyl]-6-hydroxy-2-methoxy-4a,5,8,8a-tetrahydronaphthalene-1,4-dione (30°C, pH 7.5); 0.025 mM for 5,7-dihydroxy-2-[(5R)-1-hydroxy-5-[[(3S,8aS)-3-hydroxy-5,5,8a-trimethyl-2-methylidenedecahydronaphthalen-1-yl]methyl]-2-methoxy-6-methyl-4-oxo-1,5,8,8a-tetrahydronaphthalen-4a(4H)-yl]-4H-chromen-4-one (30°C, pH 7.5); 0.037 mM for 1,4,8,10-tetrahydroxy-6-[(1E)-3-[(3S,8aS)-3-hydroxy-5,5,8a-trimethyl-2-methylidenedecahydronaphthalen-1-yl]-1-methylprop-1-en-1-yl]-5,6-dihydro-7H-benzo[c]xanthen-7-one (30°C, pH 7.5); 0.04 mM for (1R,4aR,5R,7S)-5-[[(1R,4aR,8aS)-8a-(5,7-dihydroxy-4-oxo-4H-chromen-2-yl)-6-methoxy-5,8-dioxo-1,4,4a,5,8,8a-hexahydronaphthalen-1-yl]methyl]-7-hydroxy-1,4a-dimethyl-6-methylidenedecahydronaphthalene-1-carboxylic acid (30°C, pH 7.5); 0.04 mM for (4aS,5R,8aR)-4a-(5,7-dihydroxy-4-oxo-4H-chromen-2-yl)-5-[[(1R,3S,7S,8aS)-3,7-dihydroxy-5,5,8a-trimethyl-2-methylidenedecahydronaphthalen-1-yl]methyl]-2-methoxy-4a,5,8,8a-tetrahydronaphthalene-1,4-dione (30°C, pH 7.5); 0.086 mM for (4aS,5R,8aR)-4a-(5,7-dihydroxy-4-oxo-4H-chromen-2-yl)-2-methoxy-5-[[(1S,3S,7S,8aS)-1,3,7-trihydroxy-5,5,8a-trimethyl-2-methylidenedecahydronaphthalen-1-yl]methyl]-4a,5,8,8a-tetrahydronaphthalene-1,4-dione (30°C, pH 7.5)
pH optimum: 7.5 (assay at)
Temperature optimum: 37 °C (assay at)
Names used: protein farnesyl transferase

Wang, Y.; Beaith, M.; Chalifoux, M.; Ying, J.; Uchacz, T.; Sarvas, C.; Griffiths, R.; Kuzma, M.; Wan, J.; Huang, Y. Shoot-specific down-regulation of protein farnesyltransferase (alpha-subunit) for yield protection against drought in canola (2009), Mol. Plant, 2, 191-200.
Organisms: Brassica napus
Function: physiological function (key negative regulator controlling abscisic acid sensitivity)
Subunits: heterodimer (alphabeta)
Cloning: in transgenic canola lines
Names used: protein farnesyltransferase

Subramanian, T.; Pais, J.E.; Liu, S.; Troutman, J.M.; Suzuki, Y.; Leela Subramanian, K.; Fierke, C.A.; Andres, D.A.; Spielmann, H.P. Farnesyl diphosphate analogues with aryl moieties are efficient alternate substrates for protein farnesyltransferase (2012), Biochemistry, 51, 8307-8319.
Organisms: Rattus norvegicus
Substrates and products: dansyl-GCVLS + (2E,6E)-farnesyl diphosphate -> dansyl-G-(S-(2E,6E)-farnesyl)CVLS + diphosphate; dansyl-GCVLS + (E)-[4-[(3,7-dimethylocta-2,6-dien-1-yl)oxy]phenyl]-methanyl diphosphate -> dansyl-G-(S-(E)-[4-[(3,7-dimethylocta-2,6-dien-1-yl)oxy]phenyl]-methanyl)CVLS + diphosphate; dansyl-GCVLS + [3-[(3-phenoxyphenoxy)methyl]phenyl]-methanyl diphosphate -> dansyl-G-(S-[3-[(3-phenoxyphenoxy)methyl]phenyl]-methanyl)CVLS + diphosphate; steady-state kinetics for modification of peptide substrates shows that the multiple-turnover activity depends on the analogue structure. Analogues in which the first isoprene is replaced with a benzyl group and an analogue in which each isoprene is replaced with an aryl group are good substrates. The single-turnover rate constant for alkylation depends on the Ca1a2X peptide sequence. The isoprenoid transition-state conformation is preferred over the inactive E-FPP-Ca1a2X ternary complex conformation and the farnesyl binding site in the exit groove may be significantly more selective for the farnesyl diphosphate substrate than the active site binding pocket
KM: 0.0005 mM for (E)-[4-[(3,7-dimethylocta-2,6-dien-1-yl)oxy]phenyl]-methanyl diphosphate (pH 7.8, 25°C); 0.0015 mM for (2E,6E)-farnesyl diphosphate (pH 7.8, 25°C); 0.0015 mM for [3-[(3-phenoxyphenoxy)methyl]phenyl]-methanyl diphosphate (pH 7.8, 25°C)
kcat: 0.053 s-1 for (E)-[4-[(3,7-dimethylocta-2,6-dien-1-yl)oxy]phenyl]-methanyl diphosphate (pH 7.8, 25°C); 0.29 s-1 for (2E,6E)-farnesyl diphosphate (pH 7.8, 25°C); 0.29 s-1 for [3-[(3-phenoxyphenoxy)methyl]phenyl]-methanyl diphosphate (pH 7.8, 25°C)
kcat/KM: 110 mM-1 s-1 for (E)-[4-[(3,7-dimethylocta-2,6-dien-1-yl)oxy]phenyl]-methanyl diphosphate (pH 7.8, 25°C); 193 mM-1 s-1 for (2E,6E)-farnesyl diphosphate (pH 7.8, 25°C); 300 mM-1 s-1 for [3-[(3-phenoxyphenoxy)methyl]phenyl]-methanyl diphosphate (pH 7.8, 25°C)
Cloning: expression in Escherichia coli
Names used: FTase

Baciu-Atudosie, L.; Ghinet, A.; Farce, A.; Dubois, J.; Belei, D.; Bicu, E. Synthesis and biological evaluation of new phenothiazine derivatives bearing a pyrazole unit as protein farnesyltransferase inhibitors (2012), Bioorg. Med. Chem. Lett., 22, 6896-6902.
Organisms: Homo sapiens
Inhibitors (-): 3-methyl-2-[2-oxo-2-(10H-phenothiazin-10-yl)ethyl]indeno[1,2-c]pyrazol-4(2H)-one (most potent in vitro cytostatic activity inhibiting the growth of HCT-116, LOX IMVI and SK-MEL-5 cell lines); N'-[(1Z)-1-(3-hydroxy-1-oxo-1H-inden-2-yl)ethylidene]-3-(10H-phenothiazin-10-yl)propanehydrazide
IC50: 0.00335 mM for 3-methyl-2-[2-oxo-2-(10H-phenothiazin-10-yl)ethyl]indeno[1,2-c]pyrazol-4(2H)-one (pH not specified in the publication, temperature not specified in the publication); 0.00373 mM for N'-[(1Z)-1-(3-hydroxy-1-oxo-1H-inden-2-yl)ethylidene]-3-(10H-phenothiazin-10-yl)propanehydrazide (pH not specified in the publication, temperature not specified in the publication)
Source tissue: HCT-116 cell; LOX-IMVI cell; SK-MEL-5 cell

Qiao, Y.; Gao, J.; Qiu, Y.; Wu, L.; Guo, F.; Lo, K.K.; Li, D. Design, synthesis, and characterization of piperazinedione-based dual protein inhibitors for both farnesyltransferase and geranylgeranyltransferase-I (2011), Eur. J. Med. Chem., 46, 2264-2273.
Organisms: Rattus norvegicus
Inhibitors (-): (S)-N-(4-(3,4-dichlorophenoxy)benzyl)-6-(1H-indol-3-yl)piperazine-2,5-dione (dual inhibitor for both farnesyl transferase and geranygeranyltransferase-I. Compound occupies both isoprenoid and peptide substrate binding sites); (S)-N-(4-(3-chlorophenoxy)benzyl)-6-(1H-indol-3-yl)piperazine-2,5-dione (dual inhibitor for both farnesyl transferase and geranygeranyltransferase-I)
IC50: 0.0131 mM for (S)-N-(4-(3,4-dichlorophenoxy)benzyl)-6-(1H-indol-3-yl)piperazine-2,5-dione (pH 7.4, 30°C); 0.0178 mM for (S)-N-(4-(3-chlorophenoxy)benzyl)-6-(1H-indol-3-yl)piperazine-2,5-dione (pH 7.4, 30°C)

Yang, Y.; Wang, B.; Ucisik, M.N.; Cui, G.; Fierke, C.A.; Merz, K.M. Insights into the mechanistic dichotomy of the protein farnesyltransferase peptide substrates CVIM and CVLS (2012), J. Am. Chem. Soc., 134, 820-823.
Organisms: Rattus norvegicus
Protein: Fnta (Q04631)
Metals and ions: Mg2+ the addition of Mg2+ ions causes a conformational change in the enzyme's active site, breaking interactions known to keep farnesyl diphosphate in its inactive conformation. Wild-type protein shows relevant Mg2+ ion binding motifs. In the first binding motif, WT1, the Mg2+ ion is coordinated to D352 of beta-subunit, zinc-bound D297 of beta-subunit, two water molecules, and one oxygen atom from the alpha- and beta-phosphates of farnesyl diphosphate. The second binding motif, WT2, is identical with the exception of the zinc-bound D297 of beta-subunit being replaced by a water molecule in the Mg2+ coordination complex. In both motifs, a key hydrogen bond between a magnesium bound water and Cys1p bridges the two metallic binding sites, and thereby reduces the equilibrium distance between the reacting atoms of farnesyl diphosphate and protein-cysteine Cys1p. The free energy profiles calculated for these systems demonstrate that the two reactive atoms approach each other more readily in the presence of Mg2+. The flexible WT2 model has the lowest barrier towards the conformational change, suggesting it is the prefered Mg2+ binding motif
Variants: D352A in the D352A mutant of the beta subunit Mg2+ binding motif, three water molecules and one oxygen atom from the alpha- and beta-phosphates of farnesyl diphosphate complete the octahedral coordination sphere of Mg2+. The absence of D352beta makes the transition of the substrates towards a conformational change harder

Hast, M.A.; Nichols, C.B.; Armstrong, S.M.; Kelly, S.M.; Hellinga, H.W.; Alspaugh, J.A.; Beese, L.S. Structures of Cryptococcus neoformans protein farnesyltransferase reveal strategies for developing inhibitors that target fungal pathogens (2011), J. Biol. Chem., 286, 35149-35162.
Organisms: Cryptococcus neoformans, Cryptococcus neoformans B-3501A
Protein: clinical isolate [Cryptococcus neoformans, Cryptococcus neoformans B-3501A]
Inhibitors (-): manumycin A (notable growth inhibition, application disrupts Ras1 localization in vivo) [Cryptococcus neoformans]; tipifarnib (notable growth inhibition) [Cryptococcus neoformans]
Function: physiological function (ras1 deletion phenotype can be mimicked chemically by inhibition of farnesyl transferase in the wild-type strain) [Cryptococcus neoformans]
Crystal structure: analysis of reaction mechanism using catalytically active crystals and comparison with the human enzyme. In the CAAX binding site, a single residue substitution at the a2 site from tyrosine to asparagine results in a deeper cavity in this region compared with the human enzyme. The prenylated product exit groove is wider in the Cryptococcus neoformans enzyme relative to human enzyme and varies in amino acid composition. A substrate-induced conformational change observed for the 4alpha-5alpha loop of results in a molecular surface in the active site with two distinct states that can be individually exploited for inhibitor design [Cryptococcus neoformans]
Purification: recombinant protein [Cryptococcus neoformans]
Application: medicine (analysis of reaction mechanism using catalytically active crystals and comparison with the human enzyme. In the CAAX binding site, a single residue substitution at the a2 site from tyrosine to asparagine results in a deeper cavity in this region compared with the human enzyme. The prenylated product exit groove is wider in the Cryptococcus neoformans enzyme relative to human enzyme and varies in amino acid composition. A substrate-induced conformational change observed for the 4alpha-5alpha loop of results in a molecular surface in the active site with two distinct states that can be individually exploited for inhibitor design) [Cryptococcus neoformans]

Hougland, J.L.; Gangopadhyay, S.A.; Fierke, C.A. Expansion of protein farnesyltransferase specificity using "tunable" active site interactions: development of bioengineered prenylation pathways (2012), J. Biol. Chem., 287, 38090-38100.
Organisms: Homo sapiens
Substrates and products: dansyl-GCVDS + (2E,6E)-farnesyl diphosphate -> dansyl-G-(S-(2E,6E)-farnesyl)CVDS + diphosphate (poor substrate for wild-type); dansyl-GCVKS + (2E,6E)-farnesyl diphosphate -> dansyl-G-(S-(2E,6E)-farnesyl)CVKS + diphosphate (poor substrate for wild-type)
KM: for dansyl-GCVDS (Km value clearly above 0.01 mM, wild-type, pH 7.8, 25°C); for dansyl-GCVKS (Km value clearly above 0.01 mM, wild-type, pH 7.8, 25°C); 0.0014 mM for dansyl-GCVKS (mutant W102F/W106E, pH 7.8, 25°C); 0.003 mM for dansyl-GCVDS (mutant W102L/W106R, pH 7.8, 25°C); 0.009 mM for dansyl-GCVDS (mutant W102R/W106L, pH 7.8, 25°C); 0.01 mM for dansyl-GCVKS (mutant W102L/W106E, pH 7.8, 25°C); 0.011 mM for dansyl-GCVDS (mutant W102R/W106K, pH 7.8, 25°C)
Variants: W102F/W106E (mutations in the beta-subunit. Mutations relax substrate selectivity without loss of activity); W102L/W106E (mutations in the beta-subunit. Mutations relax substrate selectivity without loss of activity); W102L/W106R (mutations in the beta-subunit. Mutations relax substrate selectivity without loss of activity); W102R/W106K (mutations in the beta-subunit. Mutations relax substrate selectivity without loss of activity); W102R/W106L (mutations in the beta-subunit. Mutations relax substrate selectivity without loss of activity)

Lethu, S.; Bosc, D.; Mouray, E.; Grellier, P.; Dubois, J. New protein farnesyltransferase inhibitors in the 3-arylthiophene 2-carboxylic acid series: diversification of the aryl moiety by solid-phase synthesis (2013), J. Enzyme Inhib. Med. Chem., 28, 163-171.
Organisms: Homo sapiens, Saccharomyces cerevisiae, Trypanosoma brucei
Inhibitors (-): 3-(4-chlorophenyl)-4-cyano-5-(isopropylthio)thiophene-2-carboxylic acid [Homo sapiens, Saccharomyces cerevisiae, Trypanosoma brucei]; 3-(biphenyl-3-yl)-4-cyano-5-(propan-2-ylsulfanyl)thiophene-2-carboxylic acid [Homo sapiens, Saccharomyces cerevisiae, Trypanosoma brucei]; 4-cyano-3-(3-fluorophenyl)-5-(propan-2-ylsulfanyl)thiophene-2-carboxylic acid [Homo sapiens, Saccharomyces cerevisiae, Trypanosoma brucei]; 4-cyano-3-(4-fluorophenyl)-5-(propan-2-ylsulfanyl)thiophene-2-carboxylic acid [Homo sapiens, Saccharomyces cerevisiae, Trypanosoma brucei]; 4-cyano-3-(4-methoxyphenyl)-5-(propan-2-ylsulfanyl)thiophene-2-carboxylic acid [Homo sapiens, Saccharomyces cerevisiae, Trypanosoma brucei]; 4-cyano-3-(dibenzo[b,d]furan-1-yl)-5-(propan-2-ylsulfanyl)thiophene-2-carboxylic acid [Homo sapiens, Saccharomyces cerevisiae, Trypanosoma brucei]; 4-cyano-3-(naphthalen-2-yl)-5-(propan-2-ylsulfanyl)thiophene-2-carboxylic acid [Homo sapiens, Saccharomyces cerevisiae, Trypanosoma brucei]; 4-cyano-3-[3-(methoxycarbonyl)phenyl]-5-(propan-2-ylsulfanyl)thiophene-2-carboxylic acid [Homo sapiens, Saccharomyces cerevisiae, Trypanosoma brucei]; FTI-276 [Homo sapiens, Saccharomyces cerevisiae, Trypanosoma brucei]
IC50: 0.00000078 mM for FTI-276 (pH 7.5, 30°C) [Saccharomyces cerevisiae]; 0.00001 mM for FTI-276 (pH 7.5, 30°C) [Trypanosoma brucei]; 0.000015 mM for FTI-276 (pH 7.5, 30°C) [Homo sapiens]; 0.00011 mM for 3-(4-chlorophenyl)-4-cyano-5-(isopropylthio)thiophene-2-carboxylic acid (pH 7.5, 30°C) [Saccharomyces cerevisiae]; 0.00025 mM for 4-cyano-3-(4-methoxyphenyl)-5-(propan-2-ylsulfanyl)thiophene-2-carboxylic acid (pH 7.5, 30°C) [Saccharomyces cerevisiae]; 0.00027 mM for 4-cyano-3-(4-fluorophenyl)-5-(propan-2-ylsulfanyl)thiophene-2-carboxylic acid (pH 7.5, 30°C) [Saccharomyces cerevisiae]; 0.00032 mM for 4-cyano-3-(naphthalen-2-yl)-5-(propan-2-ylsulfanyl)thiophene-2-carboxylic acid (pH 7.5, 30°C) [Saccharomyces cerevisiae]; 0.00046 mM for 4-cyano-3-(3-fluorophenyl)-5-(propan-2-ylsulfanyl)thiophene-2-carboxylic acid (pH 7.5, 30°C) [Saccharomyces cerevisiae]; 0.00062 mM for 4-cyano-3-[3-(methoxycarbonyl)phenyl]-5-(propan-2-ylsulfanyl)thiophene-2-carboxylic acid (pH 7.5, 30°C) [Saccharomyces cerevisiae]; 0.00064 mM for 3-(biphenyl-3-yl)-4-cyano-5-(propan-2-ylsulfanyl)thiophene-2-carboxylic acid (pH 7.5, 30°C) [Saccharomyces cerevisiae]; 0.001 mM for 4-cyano-3-(dibenzo[b,d]furan-1-yl)-5-(propan-2-ylsulfanyl)thiophene-2-carboxylic acid (pH 7.5, 30°C) [Saccharomyces cerevisiae]; 0.0033 mM for 3-(biphenyl-3-yl)-4-cyano-5-(propan-2-ylsulfanyl)thiophene-2-carboxylic acid (pH 7.5, 30°C) [Homo sapiens]; 0.0033 mM for 4-cyano-3-(dibenzo[b,d]furan-1-yl)-5-(propan-2-ylsulfanyl)thiophene-2-carboxylic acid (pH 7.5, 30°C) [Trypanosoma brucei]; 0.0048 mM for 4-cyano-3-[3-(methoxycarbonyl)phenyl]-5-(propan-2-ylsulfanyl)thiophene-2-carboxylic acid (pH 7.5, 30°C) [Homo sapiens]; 0.0054 mM for 3-(biphenyl-3-yl)-4-cyano-5-(propan-2-ylsulfanyl)thiophene-2-carboxylic acid (pH 7.5, 30°C) [Trypanosoma brucei]; 0.0055 mM for 4-cyano-3-(naphthalen-2-yl)-5-(propan-2-ylsulfanyl)thiophene-2-carboxylic acid (pH 7.5, 30°C) [Homo sapiens]; 0.0069 mM for 4-cyano-3-(4-methoxyphenyl)-5-(propan-2-ylsulfanyl)thiophene-2-carboxylic acid (pH 7.5, 30°C) [Trypanosoma brucei]; 0.007 mM for 4-cyano-3-(4-methoxyphenyl)-5-(propan-2-ylsulfanyl)thiophene-2-carboxylic acid (pH 7.5, 30°C) [Homo sapiens]; 0.0086 mM for 4-cyano-3-(3-fluorophenyl)-5-(propan-2-ylsulfanyl)thiophene-2-carboxylic acid (pH 7.5, 30°C) [Trypanosoma brucei]; 0.0097 mM for 4-cyano-3-[3-(methoxycarbonyl)phenyl]-5-(propan-2-ylsulfanyl)thiophene-2-carboxylic acid (pH 7.5, 30°C) [Trypanosoma brucei]; 0.0106 mM for 3-(4-chlorophenyl)-4-cyano-5-(isopropylthio)thiophene-2-carboxylic acid (pH 7.5, 30°C) [Trypanosoma brucei]; 0.015 mM for 4-cyano-3-(dibenzo[b,d]furan-1-yl)-5-(propan-2-ylsulfanyl)thiophene-2-carboxylic acid (pH 7.5, 30°C) [Homo sapiens]; 0.016 mM for 3-(4-chlorophenyl)-4-cyano-5-(isopropylthio)thiophene-2-carboxylic acid (pH 7.5, 30°C) [Homo sapiens]; 0.02 mM for 4-cyano-3-(4-fluorophenyl)-5-(propan-2-ylsulfanyl)thiophene-2-carboxylic acid (pH 7.5, 30°C) [Homo sapiens]; 0.029 mM for 4-cyano-3-(4-fluorophenyl)-5-(propan-2-ylsulfanyl)thiophene-2-carboxylic acid (pH 7.5, 30°C) [Trypanosoma brucei]; 0.032 mM for 4-cyano-3-(naphthalen-2-yl)-5-(propan-2-ylsulfanyl)thiophene-2-carboxylic acid (pH 7.5, 30°C) [Trypanosoma brucei]; 0.039 mM for 4-cyano-3-(3-fluorophenyl)-5-(propan-2-ylsulfanyl)thiophene-2-carboxylic acid (pH 7.5, 30°C) [Homo sapiens]

Wang, Y.C.; Dozier, J.K.; Beese, L.S.; Distefano, M.D. Rapid analysis of protein farnesyltransferase substrate specificity using peptide libraries and isoprenoid diphosphate analogues (2014), ACS Chem. Biol., 9, 1726-1735.
Organisms: Candida albicans, Rattus norvegicus, Saccharomyces cerevisiae
Protein: RAM2 (Q9Y765) (alpha-subunit and beta-subunit) [Candida albicans]; Fnta (Q04631), Fntb (Q02293) (alpha-subunit and beta-subunit) [Rattus norvegicus]; RAM2 (P29703), RAM1 (P22007) (alpha-subunit and beta-subunit) [Saccharomyces cerevisiae]
Natural substrates and products: (2E,6E)-farnesyl diphosphate + (protein)-L-cysteine -> S-(2E,6E)-farnesyl protein + diphosphate [Rattus norvegicus, Saccharomyces cerevisiae]; (2E,6E)-farnesyl diphosphate + [protein]-L-cysteine -> S-(2E,6E)-farnesyl-[protein]-L-cysteine + diphosphate [Candida albicans]
Substrates and products: protein farnesytransferase catalyzes the farnesylation of proteins with a C-terminal tetrapeptide sequence denoted as a Ca1a2X box, determination of substrate recognition sequences, and substrate specificity, screening of the CVa2X library with alkyne-functionalized isoprenoid substrates, detailed overview [Candida albicans, Rattus norvegicus, Saccharomyces cerevisiae]
KM: kinetic analysis [Candida albicans, Rattus norvegicus, Saccharomyces cerevisiae]
Function: comparison of the substrate specificities of PFTases from three organisms, Rattus norvegicus, Saccharomyces cerevisiae, and Candida albicans, using CVa2X libraries, overview. Rattus norvegicus PFTase shares more peptide substrates with Saccharomyces cerevisiae PFTase than with Candida albicans PFTase [Candida albicans, Rattus norvegicus, Saccharomyces cerevisiae]
Names used: PFTase [Candida albicans, Rattus norvegicus, Saccharomyces cerevisiae]; rPFTase [Candida albicans, Rattus norvegicus, Saccharomyces cerevisiae]

Kubala, M.H.; Norwood, S.J.; Gomez, G.A.; Jones, A.; Johnston, W.; Yap, A.S.; Mureev, S.; Alexandrov, K. Mammalian farnesyltransferase alpha subunit regulates vacuolar protein sorting-associated protein 4A (Vps4A)-dependent intracellular trafficking through recycling endosomes (2015), Biochem. Biophys. Res. Commun., 468, 580-586.
Organisms: Rattus norvegicus, Saccharomyces cerevisiae
Protein: Fnta (Q04631) (alpha-subunit; alpha-subunit) [Rattus norvegicus]; RAM2 (P29703) (alpha-subunit; alpha-subunit) [Saccharomyces cerevisiae]
Natural substrates and products: ligand interaction analysis with FTase alpha subunit, mass spectrometry, overview. The enzyme alpha-subunit interacts with Vps4A protein in vitro and in vivo [Rattus norvegicus, Saccharomyces cerevisiae]
Function: ligand interaction analysis with FTase alpha subunit, mass spectrometry, overview. Modelling of dimeric FTase alpha subunits [Rattus norvegicus, Saccharomyces cerevisiae]; physiological function (farnesyltransferase alpha subunit regulates vacuolar protein sorting-associated protein 4A (Vps4A)-dependent intracellular trafficking through recycling endosomes. The enzyme FTase alpha controls trafficking of transferrin receptor upstream of thie Vps4A protein) [Rattus norvegicus, Saccharomyces cerevisiae]
Localisation: endosome [Rattus norvegicus, Saccharomyces cerevisiae]
Subunits: dimer (2 * 37300, about, alpha-subunit, sequence calculation, in the absence of the beta subunit, the alpha subunit of FTase forms a stable autonomous dimeric structure in solution, which may indicate that it has other physiological functions outside the alpha/beta heterodimer) [Saccharomyces cerevisiae]; dimer (2 * 41000, about, alpha-subunit, sequence calculation, in the absence of the beta subunit, the alpha subunit of FTase forms a stable autonomous dimeric structure in solution, which may indicate that it has other physiological functions outside the alpha/beta heterodimer) [Rattus norvegicus]
Molecular weight: 37300 Da [Saccharomyces cerevisiae]; 41000 Da [Rattus norvegicus]; 62000 Da (about, alpha-subunit dimer, multi-angle laser light scattering) [Saccharomyces cerevisiae]; 78000 Da (about, alpha-subunit dimer, multi-angle laser light scattering) [Rattus norvegicus]
Names used: FTase [Rattus norvegicus, Saccharomyces cerevisiae]

Abuhaie, C.M.; Ghinet, A.; Farce, A.; Dubois, J.; Rigo, B.; Bicu, E. Synthesis and biological evaluation of a new series of N-ylides as protein farnesyltransferase inhibitors (2013), Bioorg. Med. Chem. Lett., 23, 5887-5892.
Organisms: Homo sapiens
Metals and ions: Zn2+ (zinc metalloenzyme)
Inhibitors (-): 1-(1-[3,4-bis[(hydroxyacetyl)amino]phenyl]-4,4-dicyano-1-oxobut-3-en-2-yl)-3-(dimethylamino)pyridinium; 1-(4,4-dicyano-1-oxo-1-phenylbut-3-en-2-yl)-3-(dimethylamino)pyridinium; 1-(4,4-dicyano-1-oxo-1-phenylbut-3-en-2-yl)-3-methylpyridinium; 1-[(3Z)-1-(4-bromophenyl)-4-cyano-5,5-dihydroxy-1-oxohept-3-en-2-yl]-3-(dimethylamino)pyridinium; 1-[(3Z)-1-(4-chlorophenyl)-4-cyano-5,5-dihydroxy-1-oxohept-3-en-2-yl]-3-(dimethylamino)pyridinium; 1-[(3Z)-1-[3,4-bis[(hydroxyacetyl)amino]phenyl]-4-cyano-5,5-dihydroxy-1-oxohept-3-en-2-yl]-3-(dimethylamino)pyridinium; 1-[(3Z)-4-cyano-1-(3,4-dimethoxyphenyl)-5,5-dihydroxy-1-oxohept-3-en-2-yl]-3-methoxypyridinium; 1-[(3Z)-4-cyano-1-(4-cyanophenyl)-5,5-dihydroxy-1-oxohept-3-en-2-yl]-3-(dimethylamino)pyridinium; 1-[(3Z)-4-cyano-1-(4-fluorophenyl)-5,5-dihydroxy-1-oxohept-3-en-2-yl]-3-(dimethylamino)pyridinium; 1-[(3Z)-4-cyano-5,5-dihydroxy-1-(4-methoxyphenyl)-1-oxohept-3-en-2-yl]-2,4-dimethylpyridinium; 1-[(3Z)-4-cyano-5,5-dihydroxy-1-(4-methoxyphenyl)-1-oxohept-3-en-2-yl]-3-(dimethylamino)pyridinium; 1-[(3Z)-4-cyano-5,5-dihydroxy-1-(4-methoxyphenyl)-1-oxohept-3-en-2-yl]-3-methoxypyridinium; 1-[(3Z)-4-cyano-5,5-dihydroxy-1-(4-methylphenyl)-1-oxohept-3-en-2-yl]-3-(dimethylamino)pyridinium; 1-[(3Z)-4-cyano-5,5-dihydroxy-1-(4-nitrophenyl)-1-oxohept-3-en-2-yl]-3-(dimethylamino)pyridinium; 1-[(3Z)-4-cyano-5,5-dihydroxy-1-oxo-1-(3,4,5-trimethoxyphenyl)hept-3-en-2-yl]-2,4-dimethylpyridinium; 1-[(3Z)-4-cyano-5,5-dihydroxy-1-oxo-1-(3,4,5-trimethoxyphenyl)hept-3-en-2-yl]-3-(dimethylamino)pyridinium; 1-[(3Z)-4-cyano-5,5-dihydroxy-1-oxo-1-phenylhept-3-en-2-yl]-3-(dimethylamino)pyridinium; 1-[(3Z)-4-cyano-5,5-dihydroxy-1-oxo-1-phenylhept-3-en-2-yl]-3-methylpyridinium; 1-[1-(4-bromophenyl)-4,4-dicyano-1-oxobut-3-en-2-yl]-3-(dimethylamino)pyridinium; 1-[1-(4-chlorophenyl)-4,4-dicyano-1-oxobut-3-en-2-yl]-3-(dimethylamino)pyridinium; 1-[4,4-dicyano-1-(3,4-dimethoxyphenyl)-1-oxobut-3-en-2-yl]-3-methoxypyridinium; 1-[4,4-dicyano-1-(4-cyanophenyl)-1-oxobut-3-en-2-yl]-3-(dimethylamino)pyridinium; 1-[4,4-dicyano-1-(4-fluorophenyl)-1-oxobut-3-en-2-yl]-3-(dimethylamino)pyridinium; 1-[4,4-dicyano-1-(4-methoxyphenyl)-1-oxobut-3-en-2-yl]-2,4-dimethylpyridinium; 1-[4,4-dicyano-1-(4-methoxyphenyl)-1-oxobut-3-en-2-yl]-3-(dimethylamino)pyridinium; 1-[4,4-dicyano-1-(4-methoxyphenyl)-1-oxobut-3-en-2-yl]-3-methoxypyridinium; 1-[4,4-dicyano-1-(4-methylphenyl)-1-oxobut-3-en-2-yl]-3-(dimethylamino)pyridinium; 1-[4,4-dicyano-1-(4-nitrophenyl)-1-oxobut-3-en-2-yl]-3-(dimethylamino)pyridinium; 1-[4,4-dicyano-1-oxo-1-(3,4,5-trimethoxyphenyl)but-3-en-2-yl]-2,4-dimethylpyridinium; 1-[4,4-dicyano-1-oxo-1-(3,4,5-trimethoxyphenyl)but-3-en-2-yl]-3-(dimethylamino)pyridinium; BMS-214662; L-778123; lonafarnib (SCH-66336); synthesis of a family of 30 benzoylated N-ylides and evaluation for the inhibitory activity on human protein farnesyltransferase. Most of these novel compounds posses in vitro inhibition potencies in the micromolar range. The nature of the substituents on the pyridine and phenyl units proves to be important in determining inhibitory activity and generally, the replacement of the cyanoacrylonitrile function by a cyanoethylacrylate group decreases the biological potential on farnesyltransferase, structure-activity relationship, overview; SCH-226374; tipifarnib (R-115777)
IC50: 0.0125 mM for 1-[1-(4-chlorophenyl)-4,4-dicyano-1-oxobut-3-en-2-yl]-3-(dimethylamino)pyridinium (pH and temperature not specified in the publication); 0.0145 mM for 1-[4,4-dicyano-1-(4-methylphenyl)-1-oxobut-3-en-2-yl]-3-(dimethylamino)pyridinium (pH and temperature not specified in the publication); 0.0156 mM for 1-[4,4-dicyano-1-oxo-1-(3,4,5-trimethoxyphenyl)but-3-en-2-yl]-3-(dimethylamino)pyridinium (pH and temperature not specified in the publication); 0.0197 mM for 1-[1-(4-bromophenyl)-4,4-dicyano-1-oxobut-3-en-2-yl]-3-(dimethylamino)pyridinium (pH and temperature not specified in the publication); 0.0201 mM for 1-[4,4-dicyano-1-oxo-1-(3,4,5-trimethoxyphenyl)but-3-en-2-yl]-2,4-dimethylpyridinium (pH and temperature not specified in the publication); 0.0208 mM for 1-[(3Z)-4-cyano-1-(3,4-dimethoxyphenyl)-5,5-dihydroxy-1-oxohept-3-en-2-yl]-3-methoxypyridinium (pH and temperature not specified in the publication); 0.0222 mM for 1-[4,4-dicyano-1-(4-methoxyphenyl)-1-oxobut-3-en-2-yl]-3-(dimethylamino)pyridinium (pH and temperature not specified in the publication); 0.0236 mM for 1-[4,4-dicyano-1-(4-fluorophenyl)-1-oxobut-3-en-2-yl]-3-(dimethylamino)pyridinium (pH and temperature not specified in the publication); 0.0239 mM for 1-[(3Z)-4-cyano-1-(4-cyanophenyl)-5,5-dihydroxy-1-oxohept-3-en-2-yl]-3-(dimethylamino)pyridinium (pH and temperature not specified in the publication); 0.0259 mM for 1-(1-[3,4-bis[(hydroxyacetyl)amino]phenyl]-4,4-dicyano-1-oxobut-3-en-2-yl)-3-(dimethylamino)pyridinium (pH and temperature not specified in the publication); 0.0273 mM for 1-[4,4-dicyano-1-(4-methoxyphenyl)-1-oxobut-3-en-2-yl]-3-methoxypyridinium (pH and temperature not specified in the publication); 0.0274 mM for 1-[4,4-dicyano-1-(4-methoxyphenyl)-1-oxobut-3-en-2-yl]-2,4-dimethylpyridinium (pH and temperature not specified in the publication); 0.0282 mM for 1-[4,4-dicyano-1-(4-nitrophenyl)-1-oxobut-3-en-2-yl]-3-(dimethylamino)pyridinium (pH and temperature not specified in the publication); 0.0309 mM for 1-[(3Z)-4-cyano-5,5-dihydroxy-1-oxo-1-phenylhept-3-en-2-yl]-3-(dimethylamino)pyridinium (pH and temperature not specified in the publication); 0.0314 mM for 1-[4,4-dicyano-1-(3,4-dimethoxyphenyl)-1-oxobut-3-en-2-yl]-3-methoxypyridinium (pH and temperature not specified in the publication); 0.0319 mM for 1-[(3Z)-1-(4-chlorophenyl)-4-cyano-5,5-dihydroxy-1-oxohept-3-en-2-yl]-3-(dimethylamino)pyridinium (pH and temperature not specified in the publication); 0.0364 mM for 1-[(3Z)-1-(4-bromophenyl)-4-cyano-5,5-dihydroxy-1-oxohept-3-en-2-yl]-3-(dimethylamino)pyridinium (pH and temperature not specified in the publication); 0.0435 mM for 1-[(3Z)-4-cyano-5,5-dihydroxy-1-oxo-1-(3,4,5-trimethoxyphenyl)hept-3-en-2-yl]-2,4-dimethylpyridinium (pH and temperature not specified in the publication); 0.0436 mM for 1-[(3Z)-4-cyano-5,5-dihydroxy-1-(4-methylphenyl)-1-oxohept-3-en-2-yl]-3-(dimethylamino)pyridinium (pH and temperature not specified in the publication); 0.0462 mM for 1-(4,4-dicyano-1-oxo-1-phenylbut-3-en-2-yl)-3-(dimethylamino)pyridinium (pH and temperature not specified in the publication); 0.0462 mM for 1-[4,4-dicyano-1-(4-cyanophenyl)-1-oxobut-3-en-2-yl]-3-(dimethylamino)pyridinium (pH and temperature not specified in the publication); 0.048 mM for 1-[(3Z)-4-cyano-5,5-dihydroxy-1-oxo-1-(3,4,5-trimethoxyphenyl)hept-3-en-2-yl]-3-(dimethylamino)pyridinium (pH and temperature not specified in the publication); 0.0623 mM for 1-[(3Z)-4-cyano-1-(4-fluorophenyl)-5,5-dihydroxy-1-oxohept-3-en-2-yl]-3-(dimethylamino)pyridinium (pH and temperature not specified in the publication); 0.0627 mM for 1-[(3Z)-4-cyano-5,5-dihydroxy-1-(4-methoxyphenyl)-1-oxohept-3-en-2-yl]-3-(dimethylamino)pyridinium (pH and temperature not specified in the publication); 55.22 mM for 1-[(3Z)-1-[3,4-bis[(hydroxyacetyl)amino]phenyl]-4-cyano-5,5-dihydroxy-1-oxohept-3-en-2-yl]-3-(dimethylamino)pyridinium (pH and temperature not specified in the publication)